HCAR2: pathway-derived functional interactions
Reactome functional interaction network. Organism: Homo sapiens.

HCAR2 is acted on by [expression control] EP300, MEF2A, STAT3.
HCAR2 is functionally linked, without direction, to [same complex, shared input] GNAI1, GNAI2, GNAI3, GNAT3, GNB1, GNG2.
HCAR2 is inhibited by (-) [inhibition] GPSM1, GPSM3.